A KEGG ortholog group

## Diseases
  Bartter syndrome (H00239)

## Functional classification
  KEGG Orthology (KO) > Brite Hierarchies > Protein families: signaling and cellular processes > Ion channels
  Ion channels > Chloride channels > Chloride channel (CLC)

Name of this ortholog: barttin (chloride channel Ka/b beta subunit)
KEGG ortholog K19331
Symbol: BSND

## Genes in model organisms
  Homo sapiens (human): BSND
  Mus musculus (house mouse): Bsnd
  Rattus norvegicus (rat): Bsnd
  Danio rerio (zebrafish): bsnd

## Cross-references
  GO: 0005254 0017081
  TC: 8.A.53.1

## References
  Estevez R et al. Barttin is a Cl- channel beta-subunit crucial for renal Cl- reabsorption and inner ear K+ secretion. Nature 414:558-61 (2001) PMID:11734858
  Waldegger S et al. Barttin increases surface expression and changes current properties of ClC-K channels. Pflugers Arch 444:411-8 (2002) PMID:12111250
